Curated chemical-gene interactions, Comparative Toxicogenomics Database
Organism: Danio rerio

The compound results in decreased expression of mRNA:
- cyp51a1 (PMID 31574395)

Effects on cell and tissue processes:
- the compound affects extraembryonic membrane development, in Embryo, Nonmammalian, Yolk Sac (PMID 31574395)
- the compound results in increased glutathione metabolic process, in Embryo, Nonmammalian (PMID 31574395)
- [the compound results in increased glutathione metabolic process] which results in decreased abundance of Glutathione, in Embryo, Nonmammalian (PMID 31574395)
- the compound results in decreased hatching, in Embryo, Nonmammalian (PMID 31574395)
- the compound results in increased lipid oxidation, in Embryo, Nonmammalian (PMID 31574395)
- [the compound results in increased lipid oxidation] which results in increased abundance of Malondialdehyde, in Embryo, Nonmammalian (PMID 31574395)
- the compound results in increased negative regulation of multicellular organism growth, in Embryo, Nonmammalian (PMID 31574395)
- the compound affects pericardium development, in Embryo, Nonmammalian, Pericardium (PMID 31574395)
- the compound affects regulation of carbohydrate metabolic process, in Embryo, Nonmammalian (PMID 31574395)
- [the compound affects regulation of carbohydrate metabolic process] which results in decreased abundance of acetamide, in Embryo, Nonmammalian (PMID 31574395)
- [the compound affects regulation of carbohydrate metabolic process] which results in decreased abundance of Lactic Acid, in Embryo, Nonmammalian (PMID 31574395)
- [the compound affects regulation of carbohydrate metabolic process] which results in increased abundance of Acetic Acid, in Embryo, Nonmammalian (PMID 31574395)
- the compound affects regulation of cellular amino acid metabolic process, in Embryo, Nonmammalian (PMID 31574395)
- [the compound affects regulation of cellular amino acid metabolic process] which results in decreased abundance of Betaine, in Embryo, Nonmammalian (PMID 31574395)
- [the compound affects regulation of cellular amino acid metabolic process] which results in decreased abundance of Glutamic Acid, in Embryo, Nonmammalian (PMID 31574395)
- [the compound affects regulation of cellular amino acid metabolic process] which results in decreased abundance of Glycine, in Embryo, Nonmammalian (PMID 31574395)
- [the compound affects regulation of cellular amino acid metabolic process] which results in decreased abundance of Histidine, in Embryo, Nonmammalian (PMID 31574395)
- [the compound affects regulation of cellular amino acid metabolic process] which results in decreased abundance of Inosine, in Embryo, Nonmammalian (PMID 31574395)
- [the compound affects regulation of cellular amino acid metabolic process] which results in decreased abundance of Valine, in Embryo, Nonmammalian (PMID 31574395)
- [the compound affects regulation of cellular amino acid metabolic process] which results in increased abundance of Alanine, in Embryo, Nonmammalian (PMID 31574395)
- [the compound affects regulation of cellular amino acid metabolic process] which results in increased abundance of Creatine, in Embryo, Nonmammalian (PMID 31574395)
- [the compound affects regulation of cellular amino acid metabolic process] which results in increased abundance of Leucine, in Embryo, Nonmammalian (PMID 31574395)
- [the compound affects regulation of cellular amino acid metabolic process] which results in increased abundance of Lysine, in Embryo, Nonmammalian (PMID 31574395)
- [the compound affects regulation of cellular amino acid metabolic process] which results in increased abundance of Phenylalanine, in Embryo, Nonmammalian (PMID 31574395)
- [the compound affects regulation of cellular amino acid metabolic process] which results in increased abundance of Sarcosine, in Embryo, Nonmammalian (PMID 31574395)
- [the compound affects regulation of cellular amino acid metabolic process] which results in increased abundance of Tyrosine, in Embryo, Nonmammalian (PMID 31574395)
- the compound affects regulation of lipid metabolic process, in Embryo, Nonmammalian (PMID 31574395)
- [the compound affects regulation of lipid metabolic process] which results in decreased abundance of Triglycerides, in Embryo, Nonmammalian (PMID 31574395)
- [the compound affects regulation of lipid metabolic process] which results in decreased abundance of Valine, in Embryo, Nonmammalian (PMID 31574395)
- [the compound affects regulation of lipid metabolic process] which results in increased abundance of Acetic Acid, in Embryo, Nonmammalian (PMID 31574395)
- [the compound affects regulation of lipid metabolic process] which results in increased abundance of Acetone, in Embryo, Nonmammalian (PMID 31574395)
- [the compound affects regulation of lipid metabolic process] which results in increased abundance of Cholesterol, in Embryo, Nonmammalian (PMID 31574395)
- [the compound affects regulation of lipid metabolic process] which results in increased abundance of Leucine, in Embryo, Nonmammalian (PMID 31574395)

Compound: prothioconazole (MeSH C550005)
